MNXR196228: pheophorbidase

Reaction: C-13(2)-carboxypyropheophorbide a (MNXM1371496) + H(+) (MNXM1) = CO2 (MNXM13) + pyropheophorbide a (MNXM733061)
Mass and charge balanced.
Compounds:
- C-13(2)-carboxypyropheophorbide a (MNXM1371496; chebi:58743), C34H32N4O5, charge -2, SMILES C=CC1=C(C)/C2=C/C3=N/C(=C4\C5=C(C(=O)[C@@H]4C(=O)[O-])C(C)=C(/C=C4\N=C(/C=C/1N2)C(C)=C4CC)N5)[C@@H](CCC(=O)[O-])[C@@H]3C
- H(+) (MNXM1; mnx:PROTON), H, charge 1, SMILES [H+]
- CO2 (MNXM13; chebi:16526), CO2, charge 0, SMILES O=C=O
- pyropheophorbide a (MNXM733061; chebi:58742), C33H33N4O3, charge -1, SMILES C=CC1=C(C)/C2=C/C3=N/C(=C4/CC(=O)C5=C4NC(=C5C)/C=C4\N=C(/C=C/1N2)C(C)=C4CC)[C@@H](CCC(=O)[O-])[C@@H]3C
EC numbers: 3.1.1.82 (pheophorbidase)

The same reaction in each source database:
- KEGG R08976: C-13(2)-Carboxypyropheophorbide a <=> Pyropheophorbide a + CO2
- MetaCyc RXN-13939: C-132-carboxypyropheophorbide a => CO2 + pyropheophorbide a
- Rhea 24780: C-13(2)-carboxypyropheophorbide a + H(+) = pyropheophorbide a + CO2
